Lipopolysaccharide biosynthesis in Magnetococcus marinus (strain ATCC BAA-1437 / JCM 17883 / MC-1)

Class: Bacterial outer membrane biogenesis

Member: 2-dehydro-3-deoxyphosphooctonate aldolase, gene kdsA (Mmc1_1558), UniProt A0L7X4, EC 2.5.1.55
  D-arabinose 5-phosphate + phosphoenolpyruvate + H2O = 3-deoxy-alpha-D-manno-2-octulosonate-8-phosphate + phosphate [RHEA:14053]
  Location: Cytoplasm
  Evidence for the pathway: by sequence model
